A human disease entry

Genes:
(OA1) GPR143 (G protein-coupled receptor 143)
(WS2A) MITF (melanocyte inducing transcription factor)

Name of this disease: Ocular albinism
KEGG disease H00169
Category: Inherited metabolic disorder

Ocular albinism type I is an X-linked disorder characterized by reduced visual acuity, photophobia, nystagmus, translucent irides, strabismus, hypermetropic refractive errors. Waardenburg syndrome type II is an autosomal dominant ocular albinism.

Subgroups:
Ocular albinism type I (OA1)
Waardenburg syndrome type II (WS2A)

Classification:
Human diseases in ICD-11 classification > 09 Diseases of the visual system > 9E1Y  Other specified diseases of the visual system

Cross-references:
ICD-11: 9E1Y
MeSH: D016117
OMIM: 300500

References:
Bassi MT et al. Cloning of the gene for ocular albinism type 1 from the distal short arm of the X chromosome. Nat Genet 10:13-9 (1995) PMID:7647783 [GPR143]
Tassabehji M et al. Waardenburg syndrome type 2 caused by mutations in the human microphthalmia (MITF) gene. Nat Genet 8:251-5 (1994) PMID:7874167 [MITF]
